tlr4bb (ZFIN:ZDB-GENE-040219-9)
GO-CAM causal activity model. Organism: Danio rerio.

Annotated activities:
- tlr4bb acts causally upstream of or within positive regulation of hematopoietic progenitor cell differentiation [mutant phenotype: PMID 25540193]
- tlr4bb acts causally upstream of or within regulation of hematopoietic progenitor cell differentiation [genetic interaction: PMID 25540193]